Pathway figure: Comprehensively, PDGF-BB mediated protection on mesenchymal stem cells (MSCs) from ITP patients
Paper: Platelet-Derived Growth Factor-BB Protects Mesenchymal Stem Cells (MSCs) Derived From Immune Thrombocytopenia Patients Against Apoptosis and Senescence and Maintains MSC-Mediated Immunosuppression. Jia-min Zhang, et al. Stem Cells Transl Med. 2016 Dec;5(12):1631-1643. PMC5189646, Figure 7

Caption: Comprehensively, PDGF-BB mediated protection on mesenchymal stem cells (MSCs) from ITP patients. (A): PDGF-BB protects MSC-ITP against apoptosis and senescence. In MSC-ITP, p53 translocated from the cytoplasm to the nucleus and altered Bcl-2 family proteins, which promotes caspase-9 and then caspase-3 activation. P53 also upregulated the expression of FasL and Fas, activating caspase-8 and caspase-3 and causing apoptosis in MSCs. P53 increased the expression of p21 and caused cell cycle arrest. PDGF-BB is capable of protecting MSC-ITP against senescence and apoptosis by inhibiting the p53/p21 pathway. (B): PDGF-BB restores the immunosuppressive capacity of MSC-ITP. PDGF-BB reversed the impaired capacity for inhibiting T-cell proliferation and inducing Tregs in MSC-ITP. PDGF-BB also reversed the shift in the Th1/Th2 cytokine balance and maintained the capacity for suppressing the production of anti-GPIIb-IIIa antibodies in the coculture system. Abbreviations: Bcl-2-associated X protein; Bcl-2, B-cell lymphoma 2; Fas, factor-associated suicide; FasL, Fas ligand; GP, glycoprotein; MMP, mitochondrial membrane potential; MSC-ITP, MSCs from patients with immune thrombocytopenia; PDGF, platelet-derived growth factor; Th, T helper cell.
